Organism: Homo sapiens

Regulation collected from pathway and interaction resources:
1. TP53 (Cellular tumor antigen p53) represses transcription of [this gene product] [TransmiR; PMID 26886852]

Target: hsa-miR-1277-3p
Identifier: MIMAT0005933